One subsystem of Lesiczka2024 - Genome-scale Metabolic Model Midichloria mitochondrii (BioModels MODEL2404170001), a genome-scale metabolic model of Candidatus Midichloria mitochondrii: 8 reactions and 7 genes.
The model assigns no subsystems; reactions are grouped by the KEGG pathway of their KEGG reaction, so a group may be only a fragment of its pathway.

1. Fumarase, EC 4.2.1.2
   Fumarate + H2O <-> L-Malate  (cytosol)
   Genes: Ir9_Mm_00273
   Rhea 12460, 12461; KEGG R01082; MetaNetX MNXR99705

2. Malate dehydrogenase, EC 1.1.1.299, 1.1.1.37
   L-Malate + Nicotinamide adenine dinucleotide <-> H+ + Nicotinamide adenine dinucleotide - reduced + Oxaloacetate  (cytosol)
   Genes: Ir9_Mm_01366
   Rhea 21432, 21433; KEGG R00342; MetaNetX MNXR101439

3. Citrate synthase, EC 2.3.3.1, 2.3.3.16, 2.3.3.3
   Acetyl-CoA + H2O + Oxaloacetate -> Citrate + Coenzyme A + H+  (cytosol)
   Genes: Ir9_Mm_00302
   Rhea 16845, 16846; KEGG R00351; MetaNetX MNXR96920

4. Aconitase (half-reaction A, Citrate hydro-lyase), EC 4.2.1.3
   Citrate <-> Cis-Aconitate + H2O  (cytosol)
   Genes: Ir9_Mm_00197
   Rhea 10228, 10229; KEGG R01325; MetaNetX MNXR95386

5. Aconitase (half-reaction B, Isocitrate hydro-lyase), EC 4.2.1.3
   Cis-Aconitate + H2O <-> Isocitrate  (cytosol)
   Genes: Ir9_Mm_00197
   Rhea 22144, 22145; KEGG R01900; MetaNetX MNXR95387

6. Isocitrate dehydrogenase (NAD), EC 1.1.1.286, 1.1.1.41
   Isocitrate + Nicotinamide adenine dinucleotide <-> 2-Oxoglutarate + CO2 + Nicotinamide adenine dinucleotide - reduced  (cytosol)
   Genes: Ir9_Mm_00614
   KEGG R00709; MetaNetX MNXR100782

7. Succinyl-CoA:acetate CoA transferase, EC 2.8.3.18
   Acetate + Succinyl-CoA <-> Acetyl-CoA + Succinate  (cytosol)
   Rhea 35711, 35712; KEGG R10343; MetaNetX MNXR104636

8. Succinyl-CoA synthetase (ADP-forming), EC 6.2.1.5
   ATP + Coenzyme A + Succinate <-> ADP + Phosphate + Succinyl-CoA  (cytosol)
   Genes: Ir9_Mm_00322 or (Ir9_Mm_00321 and Ir9_Mm_00322)
   Rhea 17661, 17662; KEGG R00405; MetaNetX MNXR104635

Subsystem: Citrate cycle (TCA cycle)